11 reactions in ModelSEED biochemistry, ordered through shared intermediates.

1. unnamed reaction (rxn43805): PPi + linoleyl-AMP => ATP + H+ + Linoleate. EC 6.1.-.-
2. unnamed reaction (rxn45619): ACP + linoleyl-AMP <=> AMP + H+ + CPD-17732
3. unnamed reaction (rxn47385): ATP + Ornithine + CPD-17732 <=> ADP + Phosphate + H+ + CPD-17733
4. exhinocandin synthetase (rxn46132): ATP + L-Threonine + CPD-17733 <=> ADP + Phosphate + H+ + CPD-17741
5. unnamed reaction (rxn43015): ATP + trans-4-Hydroxy-L-proline + CPD-17741 <=> ADP + Phosphate + H+ + CPD-17743
6. unnamed reaction (rxn41539): ATP + 3-hydroxy-L-homotyrosine + CPD-17743 <=> ADP + Phosphate + H+ + CPD-17744
7. unnamed reaction (rxn48505): ATP + L-Threonine + CPD-17744 <=> ADP + Phosphate + H+ + CPD-17746
8. unnamed reaction (rxn47205): ATP + 3-hydroxy-4-methyl-L-proline + CPD-17746 <=> ADP + Phosphate + H+ + CPD-17750
9. echinocandin synthetase (rxn45263): CPD-17750 <=> H+ + ACP + echinocandin D
10. echinocandin D dihydroxylase (rxn42972): 2 NADPH + 2 O2 + 2 H+ + echinocandin D => 2 H2O + 2 NADP + echinocandin C
11. unnamed reaction (rxn40726): NADPH + O2 + H+ + echinocandin C => H2O + NADP + echinocandin B

Name of this MetaCyc pathway: echinocandin B biosynthesis
Classes: Antibiotic Biosynthesis; Secondary Metabolite Biosynthesis